(5Z,8Z,11Z,14Z)-eicosatetraenoate + reduced [NADPH--hemoprotein reductase] + O2 = 16(R)-hydroxy-(5Z,8Z,11Z,14Z)-eicosatetraenoate + oxidized [NADPH--hemoprotein reductase] + H2O + H(+)
Rhea reaction RHEA:53308

Participants:
- (5Z,8Z,11Z,14Z)-eicosatetraenoate [arachidonate]: CHEBI:32395; formula C20H31O2, charge -1; SMILES CCCCC/C=C\C/C=C\C/C=C\C/C=C\CCCC(=O)[O-]
- reduced [NADPH--hemoprotein reductase]: GENERIC:11964; reactive part FMNH2 (CHEBI:57618)
- O2 [dioxygen]: CHEBI:15379; formula O2, charge 0; SMILES O=O
- 16(R)-hydroxy-(5Z,8Z,11Z,14Z)-eicosatetraenoate [16(R)-HETE(1−)]: CHEBI:137166; formula C20H31O3, charge -1; SMILES CCCC[C@@H](O)/C=C\C/C=C\C/C=C\C/C=C\CCCC(=O)[O-]
- oxidized [NADPH--hemoprotein reductase]: GENERIC:11965; reactive part FMN (CHEBI:58210)
- H2O [water]: CHEBI:15377; formula H2O, charge 0; SMILES O
- H(+) [hydron]: CHEBI:15378; formula H, charge 1; SMILES [H+]
Reaction SMILES (left to right): CCCCC/C=C\C/C=C\C/C=C\C/C=C\CCCC(=O)[O-].CC1=C(C)C=C2C(=C1)NC1=C(NC(=O)NC1=O)N2C[C@H](O)[C@H](O)[C@H](O)COP(=O)([O-])[O-].O=O>>CCCC[C@@H](O)/C=C\C/C=C\C/C=C\C/C=C\CCCC(=O)[O-].CC1=C(C)C=C2C(=C1)/N=C1/C(=O)[N-]C(=O)N=C1N2C[C@H](O)[C@H](O)[C@H](O)COP(=O)([O-])[O-].[H]O[H].[H+]
Status: approved, chemically balanced.
Specific form of: (5Z,8Z,11Z,14Z)-eicosatetraenoate + reduced [NADPH--hemoprotein reductase] + O2 = 16-hydroxy-(5Z,8Z,11Z,14Z)-eicosatetraenoate + oxidized [NADPH--hemoprotein reductase] + H2O + H(+) (RHEA:49972)

Enzymes curated in Swiss-Prot (1 proteins, 1 organisms):
- Mus musculus (Mouse): Cyp2c40, Cytochrome P450 2C40 (P56657; physiological direction left-to-right; experimental; PMID:10908295)

Literature: PMID:10908295
